Possible Homo sapiens genes, matched automatically to the figure's text: TP53, MTOR, SUFU, PTCH1, MYC

Caption: Overview of cSCC and BCC development and progression from keratinocytes. This figure illustrates the sequential stages of melanoma development and progression. Cutaneous squamous-cell carcinoma (cSCC) and basal-cell carcinomas (BCCs) stem from keratinocytes, the principal cells of the skin. Aberrant keratinocyte growth initiates these skin cancers. Within the skin, basal cells can differentiate into squamous cells or remain in the basal layer, dividing as basal cells. Like melanomas, cSCC and BCCs consist of four stages based on the TNM staging system. cSCC’s progression commences with normal keratinocytes, advancing through premalignant stages like actinic keratosis and Bowen’s disease. Specific gene mutations drive this process. Factors like UV light exposure, immune-related concerns including immunosuppression and other environmental influences cause genomic and proteomic changes, enabling tumor invasion and metastasis to lymph nodes and distant organs. Notably, less than 0.6% of actinic keratosis cases may progress to cSCC, with approximately 70% of cSCCs originating from actinic keratosis []. For BCCs, a similar TNM staging applies, yet a premalignant lesion is yet to be identified. Mutations in Hedgehog and non-Hedgehog pathway genes, the immune microenvironment, sun exposure and other factors significantly contribute to BCC development and progression, constructing the intricate molecular landscape of these skin malignancies. × indicates inactivation or disruption of the immune system.
Paper: Molecular Classifiers in Skin Cancers: Challenges and Promises. Ali Azimi, et al. Cancers (Basel). 2023 Sep;15(18):4463. PMC10526380, F3
Pathway figure: Molecular Classifiers in Skin Cancers: Challenges and Promises
